Bacterial cellulose biosynthesis in Salmonella typhimurium (strain LT2 / SGSC1412 / ATCC 700720)

Class: Glycan metabolism

Member: Cellulose synthase catalytic subunit [UDP-forming], gene bcsA (STM3619), UniProt Q93IN2, EC 2.4.1.12
  [(1->4)-beta-D-glucosyl](n) + UDP-alpha-D-glucose = [(1->4)-beta-D-glucosyl](n+1) + UDP + H(+) [RHEA:19929]
  Cofactors: Mg(2+)
  Regulation: Activated by bis-(3'-5') cyclic diguanylic acid (c-di-GMP).
  Location: Cell inner membrane; Multi-pass membrane protein
  Function: Catalytic subunit of cellulose synthase. It polymerizes uridine 5'-diphosphate glucose to cellulose, which is produced as an extracellular component for mechanical and chemical protection at the onset of the stationary phase, when the cells exhibit multicellular behavior (rdar morphotype). Coexpression of cellulose and thin aggregative fimbriae leads to a hydrophobic network with tightly packed cells embedded in a highly inert matrix.
Member: Cyclic di-GMP-binding protein, gene bcsB (STM3618), UniProt Q93IN1
  Location: Cell inner membrane; Single-pass type I membrane protein
  Function: Binds the cellulose synthase activator, bis-(3'-5') cyclic diguanylic acid (c-di-GMP).
Member: Cellulose synthase operon protein C, gene bcsC (STM3616), UniProt Q8ZLB8
  Function: Required for maximal bacterial cellulose synthesis.
Member: Endoglucanase, gene bcsZ (STM3617), UniProt Q8ZLB7, EC 3.2.1.4
  Endohydrolysis of (1->4)-beta-D-glucosidic linkages in cellulose, lichenin and cereal beta-D-glucans.
  Location: Secreted
Member: Probable diguanylate cyclase DgcQ, gene dgcQ (STM1987), UniProt Q8ZNT5, EC 2.7.7.65
  2 GTP = 3',3'-c-di-GMP + 2 diphosphate [RHEA:24898]
  Cofactors: Mg(2+)
  Location: Cell inner membrane; Multi-pass membrane protein
  Evidence for the pathway: by similarity
